Reaction: 4-Hydroxyacid (MNXM728795) = gamma-butyrolactone (MNXM8632) + H2O (WATER)
Not balanced or not checked.
Compounds:
- 4-Hydroxyacid (MNXM728795; seedM:cpd11988)
- gamma-butyrolactone (MNXM8632; chebi:42639), C4H6O2, charge 0, SMILES O=C1CCCO1
- H2O (WATER; mnx:WATER), H2O, charge 0, SMILES [H]O[H]

The same reaction in each source database:
- ModelSEED: H2O + 1,4-Lactone = H+ + 4-Hydroxyacid

Names: 1,4-Lactone hydroxyacylhydrolase; R03708; 1,4-lactonase
EC numbers: 3.1.1.25 (1,4-lactonase)
Source identifiers: ModelSEED rxn06461
MetaNetX MNXR148309
